EC 3.4.21.91: Flavivirin (BRENDA) (part 1 of 7)
Reaction: Selective hydrolysis of -Xaa-Xaa-/-Yaa- bonds in which each of the Xaa can be either Arg or Lys and Yaa can be either Ser or Ala
Class: Hydrolases > Acting on peptide bonds (peptidases) > Serine endopeptidases
Synonyms: Yellow fever virus (flavivirus) protease, NS2B-3 proteinase, NS2B-NS3 proteinase, NS3 protease, NS3 proteinase, NS3 serine protease, NS3, yellow fever virus NS2B-NS3-181 protease, NS2B-NS3 proteolytic complex, NS2B-NS3 protease, NS2B/NS3, nonstructural protein 3, NS2BNS3(pro)tease, NS2B-NS3 serine proteinase, NS2B-NS3(pro)teinase, NS2B/NS3 protease complex, NS2-3 protease, dengue virus non-structural protein 3, NS2B/NS3 protease, non-structural protein 3 serine protease, NS2B/3 protease, NS3pro, NS2B18NS3, NS2B/NS3 proteinase, YFV NS2B/NS3 protease, NS2B/NS3 serine protease, NS2B-NS3 protease-helicase, dengue virus protease, NS2B-NS3pro, dengue virus serotype 2 protease, DENV2 NS2BNS3pro, NS2B/NS3 complex, DENV-2 NS2B-NS3 protease, NS2B-NS3 serine protease, viral serine protease NS2B/NS3, DENV NS2B-NS3, WNV NS2B-NS3, NS2B/NS3pro serine protease, DV2 NS2B/NS3pro, non-structural protein NS2B-NS3 protease, NS2b-NS3-protease, Dengue NS2b-NS3 protease, dengue virus NS2B-NS3 protease, NS2B-NS3p, ZIKV NS2B/NS3 protease, two-component NS2B-NS3 protease, ZIKV protease, flavivirus NS2B-NS3 protease, Dengue NS3 protease, NS2B-NS3 complex, Zika virus NS2B-NS3 protease, Zika protease

Chambers, T.J.; Hahn, C.S.; Galler, R.; Rice, C.M. Flavivirus genome organization, expression, and replication (1990), Annu. Rev. Microbiol., 44, 649-688.
Organisms: Dengue virus, Flavivirus sp., Yellow fever virus
Protein: i.e. DEN2 [Dengue virus]; JE, KUN, MVE, SLE, WN, YF and TRE [Flavivirus sp.]; i.e. YF [Yellow fever virus]
Natural substrates and products: Flavivirus sp. polyproteins + H2O -> ? (involved in processing of downstream nonstructural proteins of the virus polyprotein) [Flavivirus sp.]
Substrates and products: Dengue virus polyprotein + H2O -> Dengue virus proteins NS3 and NS5 [Dengue virus]; Flavivirus sp. polyproteins + H2O -> ? (cleavage sites consist of Lys-Arg, Arg-Lys or Arg-Arg (Dengue virus: Gln-Arg) usually followed by Gln, Ala or Ser, cleavage sites: NS2A/2B, NS2B/3, NS3/4A (not SLE virus), NS4B/5 (not SLE virus)) [Flavivirus sp.]; amino-terminal third of NS3 acts as serine protease on nonstructural viral proteins [Dengue virus, Yellow fever virus, Flavivirus sp.]; Yellow fever virus protein + H2O -> ? [Yellow fever virus]
Localisation: cytoplasmic localization with membrane association [Dengue virus, Yellow fever virus, Flavivirus sp.]; viral enzyme acting in cytoplasma of host cell [Dengue virus, Yellow fever virus, Flavivirus sp.]; viral enzyme (NS3) [Dengue virus, Yellow fever virus, Flavivirus sp.]; NS2B is membrane component of viral replication process, presumably responsible for membrane localization of NS3 [Dengue virus, Yellow fever virus, Flavivirus sp.]
Molecular weight: 68000-70000 Da (Flavivirus sp., predicted MW of N3 protein) [Flavivirus sp.]

Cah, A.; Falgout, B.; Lai, C.J. Cleavage of the dengue virus polyprotein at the NS3/NS4A and NS4B/NS5 junctions is mediated by viral protease NS2B-NS3, whereas NS4A/NS4B may be processed by a cellular protease (1992), J. Virol., 66, 1535-1542.
Organisms: Dengue virus
Protein: i.e. DEN4 (and recombinant forms)
Natural substrates and products: Dengue virus DEN4 polyprotein + H2O -> ? (involved in processing of downstream nonstructural proteins of the Dengue virus DEN4 polyprotein precursor)
Substrates and products: Dengue virus polyprotein + H2O -> Dengue virus proteins NS3 and NS5 (cleaves NS3/NS4A and NS4B/NS5 junctions, not NS4A/4B junction, cleavage site consists of 2 basic amino acids followed by Gly, Ala or Ser, e.g. Arg-Arg-/-Gly)
Cloning: Dengue virus DEN4 polyprotein; using recombinant vaccinia virus expression system

Lin, C.; Amberg, S.M.; Chambers, T.J.; Rice, C.M. Cleavage at a novel site in the NS4A region by the yellow fever virus NS2B-3 proteinase is a prerequisite for processing at the downstream 4A/4B signalase site (1993), J. Virol., 67, 2327-2335.
Organisms: Yellow fever virus
Protein: prototype member of genus Flavivirus, family Flaviviridae; i.e. YF
Substrates and products: viral serine protease consisting of viral protein NS2B and NS3; Yellow fever virus protein + H2O -> ? (cleavage sites: 2A/2B, 2B/3, 3/4A and 4B/5, 4 dibasic sites in nonstructural region of viral polyprotein)
Localisation: viral enzyme acting in cytoplasma of host cell
Cloning: using recombinant vaccinia virus expression system; Yellow fever virus polyprotein

Chambers, T.J.; Nestorowicz, A.; Rice, C.M. Mutagenesis of the yellow fever virus NS2B/3 cleavage site: determinants of cleavage site specificity and effects on polyprotein processing and viral replication (1995), J. Virol., 69, 1600-1605.
Organisms: Yellow fever virus
Protein: i.e. YF
Substrates and products: NS2B-3181-polyproteins + H2O -> ? (effect of mutations within Gly-Ala-Arg-Arg-+-Ser sequence on cis-cleavage (mutations at P1', P1, P2, P3 and P4), the term-+- depicts the point of cleavage); YF17D virus protein + H2O -> ? (cleavage site: Gln-Gln-Arg-+-Ser, i.e. 4A/2K site, this cleavage is prerequisite for processing at the downstream signalase site, determinants of cleavage site specificity for 2B/3 cleavage (site: Gly-Ala-Arg-Arg-+-Ser), the term-+- depicts the point of cleavage)
Cloning: using recombinant vaccinia virus expression system; Yellow fever virus polyprotein (NS2B protein and NS3 proteinase domain)

Murthy, H.M.K.; Judge, K.; DeLucas, L.; Clum, S.; Padmanabhan, R. Crystallization, characterization and measurement of MAD data on crystals of dengue virus NS3 serine protease complexed with mung-bean Bowman-Birk inhibitor (1999), Acta Crystallogr. Sect. D, 55, 1370-1372.
Organisms: Dengue virus
Inhibitors (-): Bowman-Birk inhibitor from mung bean

Krishna Murthy, H.M.; Clum, S.; Padmanabhan, R. Dengue virus NS3 serine protease. Crystal structure and insights into interaction of the active site with substrates by molecular modeling and structural analysis of mutational effects (1999), J. Biol. Chem., 274, 5573-5580.
Organisms: Dengue virus
Activators (+): NS2B (viral activator protein)
Variants: D129E (no significant loss of activity); D129L (no significant loss of activity); D129R (no significant loss of activity); D129S (no significant loss of activity); mutation at G153 results in inactivation; S135A (almost inactive); S135C (almost inactive)
Subunits: dimer (heterodimer of NS3 and NS2B, i.e. serine protease and viral activator protein resp.)
Crystal structure: crystal structure at 2.1 A resolution

Droll, D.A.; Krishna Murthy, H.M.; Chambers, T.J. Yellow fever virus NS2B-NS3 protease: charged-to-alanine mutagenesis and deletion analysis define regions important for protease complex formation and function (2000), Virology, 275, 335-347.
Organisms: Yellow fever virus
Natural substrates and products: flavivirus polyprotein + H2O -> ?
Substrates and products: cleavage preference for substrates containing basic amino acids
Cofactors: NS2B protein (all cleavages of the flavivirus polyprotein mediated by the NS3 protease are believed to require cofactor activity of the NS2B protein)
Names used: yellow fever virus NS2B-NS3-181 protease

D'Arcy, A.; Chaillet, M.; Schiering, N.; Villard, F.; Lim, S.P.; Lefeuvre, P.; Erbel, P. Purification and crystallization of dengue and West Nile virus NS2B-NS3 complexes (2006), Acta Crystallogr. Sect. F, 62, 157-162.
Organisms: Dengue virus, West Nile virus
Inhibitors (-): benzoyl-Nle-Lys-Thr-Arg-H [West Nile virus]
Crystal structure: NS2B-NS3 complex [Dengue virus]; NS2B-NS3 complex complexed with benzoyl-Nle-Lys-Thr-Arg-H, and trypsin digested NS2B-NS3 complex [West Nile virus]
Cloning: expression in Escherichia coli BL21(DE3) [Dengue virus, West Nile virus]

Li, J.; Lim, S.P.; Beer, D.; Patel, V.; Wen, D.; Tumanut, C.; Tully, D.C.; Williams, J.A.; Jiricek, J.; Priestle, J.P.; Harris, J.L.; Vasudevan, S.G. Functional profiling of recombinant NS3 proteases from all four serotypes of dengue virus using tetrapeptide and octapeptide substrate libraries (2005), J. Biol. Chem., 280, 28766-28774.
Organisms: Dengue virus
Protein: serotype 3; serotype 1; serotype 2; serotype 4
Substrates and products: benzoyl-Nle-Lys-Arg-Arg-4-methylcoumarin 7-amide + H2O -> benzoyl-Nle-Lys-Arg-Arg + 7-amino-4-methylcoumarin; benzoyl-Nle-Lys-Arg-Arg-7-amido-3-carbamoylmethyl-4-methylcoumarin + H2O -> benzoyl-Nle-Lys-Arg-Arg + 7-amino-3-carbamoylmethyl-4-methylcoumarin; benzoyl-Nle-Lys-Arg-Arg-thiobenzylester + H2O -> benzoyl-Nle-Lys-Arg-Arg + thiobenzoic acid; benzoyl-Nle-Lys-Thr-Arg-7-amido-3-carbamoylmethyl-4-methylcoumarin + H2O -> benzoyl-Nle-Lys-Thr-Arg + 7-amino-3-carbamoylmethyl-4-methylcoumarin; benzoyl-Nle-Thr-Arg-Arg-7-amido-3-carbamoylmethyl-4-methylcoumarin + H2O -> benzoyl-Nle-Thr-Arg-Arg + 7-amino-3-carbamoylmethyl-4-methylcoumarin; benzoyl-Thr-Lys-Arg-Arg-7-amido-3-carbamoylmethyl-4-methylcoumarin + H2O -> benzoyl-Thr-Lys-Arg-Arg + 7-amino-3-carbamoylmethyl-4-methylcoumarin; benzoyl-Thr-Thr-Arg-Arg-7-amido-3-carbamoylmethyl-4-methylcoumarin + H2O -> benzoyl-Thr-Thr-Arg-Arg + 7-amino-3-carbamoylmethyl-4-methylcoumarin; strong preference for basic amino acid residues (Arg/Lys) at the P1 position, preference for the P2-4 sites are in the order of Arg > Thr > Gln/Asn/Lys for P2, Lys > Arg > Asn for P3, and Nle > Leu > Lys > Xaa for P4. The prime site substrate specificity is for small and polar amino acids in P1' and P3'; tert-butoxycarbonyl-Gly-Arg-Arg-4-methylcoumarin 7-amide + H2O -> tert-butoxycarbonyl-Gly-Arg-Arg + 7-amino-4-methylcoumarin
Inhibitors (-): Aprotinin
Ki: 0.000000079 mM for Aprotinin (enzyme from Dengue virus serotype 1)
KM: 0.0062 mM for benzoyl-Nle-Lys-Arg-Arg-7-amido-3-carbamoylmethyl-4-methylcoumarin (pH 8.5, 37°C, enzyme from Dengue virus serotype 1); 0.0066 mM for benzoyl-Thr-Lys-Arg-Arg-7-amido-3-carbamoylmethyl-4-methylcoumarin (pH 8.5, 37°C, enzyme from Dengue virus serotype 1); 0.011 mM for benzoyl-Thr-Lys-Arg-Arg-7-amido-3-carbamoylmethyl-4-methylcoumarin (pH 8.5, 37°C, enzyme from Dengue virus serotype 2); 0.012 mM for benzoyl-Nle-Lys-Arg-Arg-7-amido-3-carbamoylmethyl-4-methylcoumarin (pH 8.5, 37°C, enzyme from Dengue virus serotype 2); 0.012 mM for benzoyl-Nle-Lys-Arg-Arg-7-amido-3-carbamoylmethyl-4-methylcoumarin (pH 8.5, 37°C, enzyme from Dengue virus serotype 3); 0.013 mM for benzoyl-Thr-Lys-Arg-Arg-7-amido-3-carbamoylmethyl-4-methylcoumarin (pH 8.5, 37°C, enzyme from Dengue virus serotype 3); 0.034 mM for benzoyl-Nle-Lys-Thr-Arg-7-amido-3-carbamoylmethyl-4-methylcoumarin (pH 8.5, 37°C, enzyme from Dengue virus serotype 2); 0.046 mM for benzoyl-Nle-Thr-Arg-Arg-7-amido-3-carbamoylmethyl-4-methylcoumarin (pH 8.5, 37°C, enzyme from Dengue virus serotype 2); 0.053 mM for benzoyl-Nle-Thr-Arg-Arg-7-amido-3-carbamoylmethyl-4-methylcoumarin (pH 8.5, 37°C, enzyme from Dengue virus serotype 3); 0.071 mM for benzoyl-Nle-Thr-Arg-Arg-7-amido-3-carbamoylmethyl-4-methylcoumarin (pH 8.5, 37°C, enzyme from Dengue virus serotype 1); 0.076 mM for benzoyl-Thr-Thr-Arg-Arg-7-amido-3-carbamoylmethyl-4-methylcoumarin (pH 8.5, 37°C, enzyme from Dengue virus serotype 2); 0.12 mM for tert-butoxycarbonyl-Gly-Arg-Arg-4-methylcoumarin 7-amide (pH 8.5, 37°C, enzyme from Dengue virus serotype 1); 0.125 mM for tert-butoxycarbonyl-Gly-Arg-Arg-4-methylcoumarin 7-amide (pH 8.5, 37°C, enzyme from Dengue virus serotype 3); 0.15 mM for tert-butoxycarbonyl-Gly-Arg-Arg-4-methylcoumarin 7-amide (pH 8.5, 37°C, enzyme from Dengue virus serotype 2); 0.18 mM for benzoyl-Nle-Lys-Thr-Arg-7-amido-3-carbamoylmethyl-4-methylcoumarin (pH 8.5, 37°C, enzyme from Dengue virus serotype 3); 0.202 mM for benzoyl-Nle-Lys-Thr-Arg-7-amido-3-carbamoylmethyl-4-methylcoumarin (pH 8.5, 37°C, enzyme from Dengue virus serotype 1); 0.22 mM for benzoyl-Thr-Thr-Arg-Arg-7-amido-3-carbamoylmethyl-4-methylcoumarin (pH 8.5, 37°C, enzyme from Dengue virus serotype 3); 0.36 mM for benzoyl-Thr-Thr-Arg-Arg-7-amido-3-carbamoylmethyl-4-methylcoumarin (pH 8.5, 37°C, enzyme from Dengue virus serotype 1); 6 mM for benzoyl-Nle-Lys-Arg-Arg-thiobenzylester (pH 8.5, 37°C, enzyme from Dengue virus serotype 4); 7.3 mM for benzoyl-Nle-Lys-Arg-Arg-7-amido-3-carbamoylmethyl-4-methylcoumarin (pH 8.5, 37°C, enzyme from Dengue virus serotype 4); 8.6 mM for benzoyl-Thr-Lys-Arg-Arg-7-amido-3-carbamoylmethyl-4-methylcoumarin (pH 8.5, 37°C, enzyme from Dengue virus serotype 4); 8.6 mM for benzoyl-Nle-Lys-Arg-Arg-4-methylcoumarin 7-amide (pH 8.5, 37°C, enzyme from Dengue virus serotype 4); 52 mM for benzoyl-Nle-Lys-Thr-Arg-7-amido-3-carbamoylmethyl-4-methylcoumarin (pH 8.5, 37°C, enzyme from Dengue virus serotype 4); 72 mM for benzoyl-Nle-Thr-Arg-Arg-7-amido-3-carbamoylmethyl-4-methylcoumarin (pH 8.5, 37°C, enzyme from Dengue virus serotype 4); 180 mM for tert-butoxycarbonyl-Gly-Arg-Arg-4-methylcoumarin 7-amide (pH 8.5, 37°C, enzyme from Dengue virus serotype 4); 210 mM for benzoyl-Thr-Thr-Arg-Arg-7-amido-3-carbamoylmethyl-4-methylcoumarin (pH 8.5, 37°C, enzyme from Dengue virus serotype 4)
kcat: 0.03 s-1 for tert-butoxycarbonyl-Gly-Arg-Arg-4-methylcoumarin 7-amide (pH 8.5, 37°C, enzyme from Dengue virus serotype 1); 0.05 s-1 for benzoyl-Thr-Lys-Arg-Arg-7-amido-3-carbamoylmethyl-4-methylcoumarin (pH 8.5, 37°C, enzyme from Dengue virus serotype 1); 0.07 s-1 for tert-butoxycarbonyl-Gly-Arg-Arg-4-methylcoumarin 7-amide (pH 8.5, 37°C, enzyme from Dengue virus serotype 4); 0.09 s-1 for tert-butoxycarbonyl-Gly-Arg-Arg-4-methylcoumarin 7-amide (pH 8.5, 37°C, enzyme from Dengue virus serotype 3); 0.1 s-1 for benzoyl-Thr-Lys-Arg-Arg-7-amido-3-carbamoylmethyl-4-methylcoumarin (pH 8.5, 37°C, enzyme from Dengue virus serotype 3); 0.13 s-1 for tert-butoxycarbonyl-Gly-Arg-Arg-4-methylcoumarin 7-amide (pH 8.5, 37°C, enzyme from Dengue virus serotype 2); 0.17 s-1 for benzoyl-Thr-Thr-Arg-Arg-7-amido-3-carbamoylmethyl-4-methylcoumarin (pH 8.5, 37°C, enzyme from Dengue virus serotype 2); 0.2 s-1 for benzoyl-Thr-Lys-Arg-Arg-7-amido-3-carbamoylmethyl-4-methylcoumarin (pH 8.5, 37°C, enzyme from Dengue virus serotype 2); 0.21 s-1 for benzoyl-Thr-Thr-Arg-Arg-7-amido-3-carbamoylmethyl-4-methylcoumarin (pH 8.5, 37°C, enzyme from Dengue virus serotype 1); 0.28 s-1 for benzoyl-Nle-Thr-Arg-Arg-7-amido-3-carbamoylmethyl-4-methylcoumarin (pH 8.5, 37°C, enzyme from Dengue virus serotype 1); 0.32 s-1 for benzoyl-Nle-Lys-Arg-Arg-7-amido-3-carbamoylmethyl-4-methylcoumarin (pH 8.5, 37°C, enzyme from Dengue virus serotype 1); 0.33 s-1 for benzoyl-Thr-Thr-Arg-Arg-7-amido-3-carbamoylmethyl-4-methylcoumarin (pH 8.5, 37°C, enzyme from Dengue virus serotype 3); 0.43 s-1 for benzoyl-Thr-Lys-Arg-Arg-7-amido-3-carbamoylmethyl-4-methylcoumarin (pH 8.5, 37°C, enzyme from Dengue virus serotype 4); 0.48 s-1 for benzoyl-Thr-Thr-Arg-Arg-7-amido-3-carbamoylmethyl-4-methylcoumarin (pH 8.5, 37°C, enzyme from Dengue virus serotype 4); 0.58 s-1 for benzoyl-Nle-Thr-Arg-Arg-7-amido-3-carbamoylmethyl-4-methylcoumarin (pH 8.5, 37°C, enzyme from Dengue virus serotype 3); 0.61 s-1 for benzoyl-Nle-Lys-Arg-Arg-7-amido-3-carbamoylmethyl-4-methylcoumarin (pH 8.5, 37°C, enzyme from Dengue virus serotype 3); 0.76 s-1 for benzoyl-Nle-Thr-Arg-Arg-7-amido-3-carbamoylmethyl-4-methylcoumarin (pH 8.5, 37°C, enzyme from Dengue virus serotype 2); 0.97 s-1 for benzoyl-Nle-Lys-Thr-Arg-7-amido-3-carbamoylmethyl-4-methylcoumarin (pH 8.5, 37°C, enzyme from Dengue virus serotype 1); 1.1 s-1 for benzoyl-Nle-Lys-Thr-Arg-7-amido-3-carbamoylmethyl-4-methylcoumarin (pH 8.5, 37°C, enzyme from Dengue virus serotype 3); 1.1 s-1 for benzoyl-Nle-Thr-Arg-Arg-7-amido-3-carbamoylmethyl-4-methylcoumarin (pH 8.5, 37°C, enzyme from Dengue virus serotype 4); 1.4 s-1 for benzoyl-Nle-Lys-Arg-Arg-7-amido-3-carbamoylmethyl-4-methylcoumarin (pH 8.5, 37°C, enzyme from Dengue virus serotype 2); 1.4 s-1 for benzoyl-Nle-Lys-Thr-Arg-7-amido-3-carbamoylmethyl-4-methylcoumarin (pH 8.5, 37°C, enzyme from Dengue virus serotype 2); 2.8 s-1 for benzoyl-Nle-Lys-Arg-Arg-7-amido-3-carbamoylmethyl-4-methylcoumarin (pH 8.5, 37°C, enzyme from Dengue virus serotype 4); 2.9 s-1 for benzoyl-Nle-Lys-Arg-Arg-4-methylcoumarin 7-amide (pH 8.5, 37°C, enzyme from Dengue virus serotype 4); 4.9 s-1 for benzoyl-Nle-Lys-Thr-Arg-7-amido-3-carbamoylmethyl-4-methylcoumarin (pH 8.5, 37°C, enzyme from Dengue virus serotype 4); 300 s-1 for benzoyl-Nle-Lys-Arg-Arg-thiobenzylester (pH 8.5, 37°C, enzyme from Dengue virus serotype 4)
Names used: NS2B/NS3

Niyomrattanakit, P.; Winoyanuwattikun, P.; Chanprapaph, S.; Angsuthanasombat, C.; Panyim, S.; Katzenmeier, G. Identification of residues in the dengue virus type 2 NS2B cofactor that are critical for NS3 protease activation (2004), J. Virol., 78, 13708-13716.
Organisms: Dengue virus type 2
Substrates and products: Gly-Arg-Arg-4-methylcoumarin 7-amide + H2O -> Gly-Arg-Arg + 7-amino-4-methylcoumarin
Cofactors: characterization of structural determinants necessary for activation of the enzyme by the NS2B cofactor. Alanine substitutions at residues Trp62, Leu75, and Ile79 in the NS2B cofactor result in marked effects on autoprocessing at the NS2B/NS3 site. The activity of the mutant NS3 protease with the synthetic peptide substrate Gly-Arg-Arg-4-methylcoumarin 7-amide is mainly affected by significantly reduced kcat values
KM: 0.146 mM for Gly-Arg-Arg-4-methylcoumarin 7-amide (pH 9.0, 37°C, wild-type NS3 protease with wild-tyüe NS2B cofactor)
kcat: 0.02 s-1 for Gly-Arg-Arg-4-methylcoumarin 7-amide (pH 9.0, 37°C, wild-type NS3 protease with wild-tyüe NS2B cofactor)
Names used: NS3 protease

Ramanathan, M.P.; Chambers, J.A.; Pankhong, P.; Chattergoon, M.; Attatippaholkun, W.; Dang, K.; Shah, N.; Weiner, D.B. Host cell killing by the West Nile Virus NS2B-NS3 proteolytic complex: NS3 alone is sufficient to recruit caspase-8-based apoptotic pathway (2006), Virology, 345, 56-72.
Organisms: West Nile virus
Natural substrates and products: NS3 alone triggers the apoptotic pathways involving caspases-8 and -3. Activation of caspase-8 is essential to initiate apoptotic signaling in NS3-expressing cells
Cloning: NS2B-NS3 proteolytic complex
Names used: NS2B-NS3 proteolytic complex

Lin, C.W.; Lin, K.H.; Lyu, P.C.; Chen, W.J. Japanese encephalitis virus NS2B-NS3 protease binding to phage-displayed human brain proteins with the domain of trypsin inhibitor and basic region leucine zipper (2006), Virus Res., 116, 106-113.
Organisms: Japanese encephalitis virus
Natural substrates and products: interaction of human brain proteins with the Japanese encephalitis virus NS2B-NS3 protease could be involved in the Japanese encephalitis virus induced pathogenesis
Purification: NS2B-NS3 protease
Names used: NS2B-NS3 protease

Chanprapaph, S.; Saparpakorn, P.; Sangma, C.; Niyomrattanakit, P.; Hannongbua, S.; Angsuthanasombat, C.; Katzenmeier, G. Competitive inhibition of the dengue virus NS3 serine protease by synthetic peptides representing polyprotein cleavage sites (2005), Biochem. Biophys. Res. Commun., 330, 1237-1246.
Organisms: Dengue virus
Substrates and products: Boc-Gly-L-Arg-L-Arg-7-amido-4-methylcoumarin + H2O -> ?
Inhibitors (-): Ac-EVKKQR-NH2; Ac-FAAGRK-NH2; Ac-GKR-NH2; Ac-KKR-NH2; Ac-KR-NH2; Ac-RTSKKR-NH2; Ac-SKKR-NH2; Ac-TTSTRR-NH2
Ki: 0.0121 mM for Ac-RTSKKR-NH2 (pH 9.0, 37°C); 0.0223 mM for Ac-KKR-NH2 (pH 9.0, 37°C); 0.0259 mM for Ac-FAAGRK-NH2 (pH 9.0, 37°C); 0.046 mM for Ac-TTSTRR-NH2 (pH 9.0, 37°C); 0.0667 mM for Ac-EVKKQR-NH2 (pH 9.0, 37°C); 0.1215 mM for Ac-KR-NH2 (pH 9.0, 37°C); 0.1523 mM for Ac-GKR-NH2 (pH 9.0, 37°C); 0.1876 mM for Ac-SKKR-NH2 (pH 9.0, 37°C)

Gouvea, I.E.; Izidoro, M.A.; Judice, W.A.; Cezari, M.H.; Caliendo, G.; Santagada, V.; dos Santos, C.N.; Queiroz, M.H.; Juliano, M.A.; Young, P.R.; Fairlie, D.P.; Juliano, L. Substrate specificity of recombinant dengue 2 virus NS2B-NS3 protease: influence of natural and unnatural basic amino acids on hydrolysis of synthetic fluorescent substrates (2007), Arch. Biochem. Biophys., 457, 187-196.
Organisms: Dengue virus
Protein: type 2, strain NGC and strain BR/01-EN
Substrates and products: Bz-Arg-Arg-4-methylcoumaryl-7-amide + H2O -> Bz-Arg-Arg + 7-amino-4-methylcoumarin; o-aminobenzoyl-EPEKQRTPQDNQQ-N-(2,4-dinitrophenyl)-ethylenediamine, o-aminobenzoyl-AGRRPAQ-N-(2,4-dinitrophenyl)-ethylenediamine and o-aminobenzoyl-AKRRRPQ-N-(2,4-dinitrophenyl)-ethylenediamine are not hydrolyzed; N-benzoyl-3-(4-aminocyclohexyl)-L-Ala-L-Arg-4-methylcoumaryl-7-amide + H2O -> N-benzoyl-3-(4-aminocyclohexyl)-L-Ala-L-Arg + 7-amino-4-methylcoumarin; N-benzoyl-3-(4-piperidinyl)-L-Ala-L-Arg-4-methylcoumaryl-7-amide + H2O -> N-benzoyl-3-(4-piperidinyl)-L-Ala-L-Arg + 7-amino-4-methylcoumarin; N-benzoyl-3-(trans-aminomethylcyclohexyl)-L-Ala-L-Arg-4-methylcoumaryl-7-amide + H2O -> N-benzoyl-3-(trans-aminomethylcyclohexyl)-L-Ala-L-Arg + 7-amino-4-methylcoumarin; N-benzoyl-3-pyridyl-L-Ala-L-Arg-4-methylcoumaryl-7-amide + H2O -> N-benzoyl-3-pyridyl-L-Ala-L-Arg + 7-amino-4-methylcoumarin; N-benzoyl-4-(aminomethyl)-L-Phe-L-Arg-4-methylcoumaryl-7-amide + H2O -> N-benzoyl-4-(aminomethyl)-L-Phe-L-Arg + 7-amino-4-methylcoumarin; N-benzoyl-4-(aminomethyl-N-isopropyl)-L-Phe-L-Arg-4-methylcoumaryl-7-amide + H2O -> N-benzoyl-4-(aminomethyl-N-isopropyl)-L-Phe-L-Arg + 7-amino-4-methylcoumarin; N-benzoyl-4-(guanidino)-L-Phe-L-Arg-4-methylcoumaryl-7-amide + H2O -> N-benzoyl-4-(guanidino)-L-Phe-L-Arg + 7-amino-4-methylcoumarin; N-benzyloxycarbonyl-Arg-Arg-4-methylcoumaryl-7-amide + H2O -> N-benzyloxycarbonyl-Arg-Arg + 7-amino-4-methylcoumarin; o-aminobenzoyl-AGKKSAQ-N-(2,4-dinitrophenyl)-ethylenediamine + H2O -> o-aminobenzoyl-AGKK + SAQ-N-(2,4-dinitrophenyl)-ethylenediamine; o-aminobenzoyl-AGKRSAQ-N-(2,4-dinitrophenyl)-ethylenediamine + H2O -> o-aminobenzoyl-AGKR + SAQ-N-(2,4-dinitrophenyl)-ethylenediamine; o-aminobenzoyl-AGRKSAQ-N-(2,4-dinitrophenyl)-ethylenediamine + H2O -> o-aminobenzoyl-AGRK + SAQ-N-(2,4-dinitrophenyl)-ethylenediamine; o-aminobenzoyl-AGRRSAQ-N-(2,4-dinitrophenyl)-ethylenediamine + H2O -> o-aminobenzoyl-AGRR + SAQ-N-(2,4-dinitrophenyl)-ethylenediamine; o-aminobenzoyl-AKKKSQ-N-(2,4-dinitrophenyl)-ethylenediamine + H2O -> o-aminobenzoyl-AKKK + SQ-N-(2,4-dinitrophenyl)-ethylenediamine; o-aminobenzoyl-AKKRSQ-N-(2,4-dinitrophenyl)-ethylenediamine + H2O -> o-aminobenzoyl-AKKR + SQ-N-(2,4-dinitrophenyl)-ethylenediamine; o-aminobenzoyl-AKRKSQ-N-(2,4-dinitrophenyl)-ethylenediamine + H2O -> o-aminobenzoyl-AKRK + SQ-N-(2,4-dinitrophenyl)-ethylenediamine; o-aminobenzoyl-AKRRSQ-N-(2,4-dinitrophenyl)-ethylenediamine + H2O -> o-aminobenzoyl-AKRR + SQ-N-(2,4-dinitrophenyl)-ethylenediamine (is most efficiently cleaved. Substrates containing two or three basic amino acids (Arg or Lys) in tandem are best); o-aminobenzoyl-ARKKSQ-N-(2,4-dinitrophenyl)-ethylenediamine + H2O -> o-aminobenzoyl-ARKK + SQ-N-(2,4-dinitrophenyl)-ethylenediamine; o-aminobenzoyl-ARKRSQ-N-(2,4-dinitrophenyl)-ethylenediamine + H2O -> o-aminobenzoyl-ARKR + SQ-N-(2,4-dinitrophenyl)-ethylenediamine; o-aminobenzoyl-ARRKSQ-N-(2,4-dinitrophenyl)-ethylenediamine + H2O -> o-aminobenzoyl-ARRK + SQ-N-(2,4-dinitrophenyl)-ethylenediamine; o-aminobenzoyl-ARRRSQ-N-(2,4-dinitrophenyl)-ethylenediamine + H2O -> o-aminobenzoyl-ARRR + SQ-N-(2,4-dinitrophenyl)-ethylenediamine; o-aminobenzoyl-EVKKQRAGVLWDQ-N-(2,4-dinitrophenyl)-ethylenediamine + H2O -> o-aminobenzoyl-EVKKQR + AGVLWDQ-N-(2,4-dinitrophenyl)-ethylenediamine; o-aminobenzoyl-FAAGRKSLTLNLQ-N-(2,4-dinitrophenyl)-ethylenediamine + H2O -> o-aminobenzoyl-FAAGRK + SLTLNLQ-N-(2,4-dinitrophenyl)-ethylenediamine; o-aminobenzoyl-FAAQRRGRIGRNQ-N-(2,4-dinitrophenyl)-ethylenediamine + H2O -> ?; o-aminobenzoyl-HRREKRSVALQ-N-(2,4-dinitrophenyl)-ethylenediamine + H2O -> o-aminobenzoyl-HRREKR + SVALQ-N-(2,4-dinitrophenyl)-ethylenediamine (is poorly hydrolyzed); o-aminobenzoyl-LNRRRRTAGMIIQ-N-(2,4-dinitrophenyl)-ethylenediamine + H2O -> o-aminobenzoyl-LNRRRR + TAGMIIQ-N-(2,4-dinitrophenyl)-ethylenediamine; o-aminobenzoyl-RTSKKRSWPLNEQ-N-(2,4-dinitrophenyl)-ethylenediamine + H2O -> o-aminobenzoyl-RTSKKR + SWPLNEQ-N-(2,4-dinitrophenyl)-ethylenediamine
Substrates and products: o-aminobenzoyl-SAAGRRGRIGRNQ-N-(2,4-dinitrophenyl)-ethylenediamine + H2O -> ?; o-aminobenzoyl-SAAQRKGRIGRNQ-N-(2,4-dinitrophenyl)-ethylenediamine + H2O -> ?; o-aminobenzoyl-SAAQRRGLIGRNQ-N-(2,4-dinitrophenyl)-ethylenediamine + H2O -> ?; o-aminobenzoyl-SAAQRRGRIGNNQ-N-(2,4-dinitrophenyl)-ethylenediamine + H2O -> ?; o-aminobenzoyl-SAAQRRGRIGRLQ-N-(2,4-dinitrophenyl)-ethylenediamine + H2O -> ?; o-aminobenzoyl-SAAQRRGRIGRNQ-N-(2,4-dinitrophenyl)-ethylenediamine + H2O -> ?; o-aminobenzoyl-SAAQRRGRILRNQ-N-(2,4-dinitrophenyl)-ethylenediamine + H2O -> ?; o-aminobenzoyl-SAAQRRGRTGRNQ-N-(2,4-dinitrophenyl)-ethylenediamine + H2O -> ?; o-aminobenzoyl-SAAQRRSRIGRNQ-N-(2,4-dinitrophenyl)-ethylenediamine + H2O -> ?; o-aminobenzoyl-TTSTRRGTGNIGQ-N-(2,4-dinitrophenyl)-ethylenediamine + H2O -> o-aminobenzoyl-TTSTRR + GTGNIGQ-N-(2,4-dinitrophenyl)-ethylenediamine
Cofactors: NS2B protein
Inhibitors (-): CaCl2 (strongly inhibits); Na2SO4 (kosmotropic salts of the Hofmeisters series strongly inhibit in decreasing order: sodium citrate, SO42-, acetate, Cl-); NaCl (kosmotropic salts of the Hofmeisters series strongly inhibit in decreasing order: sodium citrate, SO42-, acetate, Cl-); NaOAc (kosmotropic salts of the Hofmeisters series strongly inhibit in decreasing order: sodium citrate, SO42-, acetate, Cl-); Sodium citrate (kosmotropic salts of the Hofmeisters series strongly inhibit in decreasing order: sodium citrate, SO42-, acetate, Cl-)
KM: 0.0039 mM for o-aminobenzoyl-LNRRRRTAGMIIQ-N-(2,4-dinitrophenyl)-ethylenediamine (NS3 protease from strain NGC); 0.004 mM for o-aminobenzoyl-SAAGRRGRIGRNQ-N-(2,4-dinitrophenyl)-ethylenediamine; 0.0045 mM for o-aminobenzoyl-SAAQRRGRIGRLQ-N-(2,4-dinitrophenyl)-ethylenediamine; 0.0046 mM for o-aminobenzoyl-SAAQRRGRIGNNQ-N-(2,4-dinitrophenyl)-ethylenediamine; 0.0059 mM for o-aminobenzoyl-SAAQRRSRIGRNQ-N-(2,4-dinitrophenyl)-ethylenediamine; 0.0069 mM for o-aminobenzoyl-SAAQRRGRILRNQ-N-(2,4-dinitrophenyl)-ethylenediamine; 0.0072 mM for o-aminobenzoyl-SAAQRRGLIGRNQ-N-(2,4-dinitrophenyl)-ethylenediamine; 0.0074 mM for o-aminobenzoyl-FAAQRRGRIGRNQ-N-(2,4-dinitrophenyl)-ethylenediamine; 0.0088 mM for o-aminobenzoyl-EVKKQRAGVLWDQ-N-(2,4-dinitrophenyl)-ethylenediamine (NS3 protease from strain NGC); 0.0098 mM for o-aminobenzoyl-SAAQRKGRIGRNQ-N-(2,4-dinitrophenyl)-ethylenediamine; 0.0138 mM for o-aminobenzoyl-SAAQRRGRIGRNQ-N-(2,4-dinitrophenyl)-ethylenediamine; 0.0138 mM for o-aminobenzoyl-SAAQRRGRIGRNQ-N-(2,4-dinitrophenyl)-ethylenediamine (NS3 protease from strain NGC); 0.0165 mM for o-aminobenzoyl-SAAQRRGRTGRNQ-N-(2,4-dinitrophenyl)-ethylenediamine; 0.0177 mM for o-aminobenzoyl-FAAGRKSLTLNLQ-N-(2,4-dinitrophenyl)-ethylenediamine (NS3 protease from strain NGC); 0.0183 mM for o-aminobenzoyl-ARRKSQ-N-(2,4-dinitrophenyl)-ethylenediamine; 0.02 mM for o-aminobenzoyl-AGRRSAQ-N-(2,4-dinitrophenyl)-ethylenediamine; 0.0213 mM for o-aminobenzoyl-AGRKSAQ-N-(2,4-dinitrophenyl)-ethylenediamine; 0.0237 mM for o-aminobenzoyl-AKRKSQ-N-(2,4-dinitrophenyl)-ethylenediamine; 0.0256 mM for o-aminobenzoyl-ARRRSQ-N-(2,4-dinitrophenyl)-ethylenediamine; 0.026 mM for N-benzoyl-4-(aminomethyl)-L-Phe-L-Arg-4-methylcoumaryl-7-amide; 0.026 mM for o-aminobenzoyl-HRREKRSVALQ-N-(2,4-dinitrophenyl)-ethylenediamine (NS3 protease from strain NGC); 0.027 mM for N-benzoyl-3-(4-aminocyclohexyl)-L-Ala-L-Arg-4-methylcoumaryl-7-amide; 0.027 mM for o-aminobenzoyl-TTSTRRGTGNIGQ-N-(2,4-dinitrophenyl)-ethylenediamine (NS3 protease from strain NGC); 0.03 mM for o-aminobenzoyl-RTSKKRSWPLNEQ-N-(2,4-dinitrophenyl)-ethylenediamine (NS3 protease from strain NGC); 0.0314 mM for o-aminobenzoyl-AKRRSQ-N-(2,4-dinitrophenyl)-ethylenediamine; 0.038 mM for o-aminobenzoyl-AGKRSAQ-N-(2,4-dinitrophenyl)-ethylenediamine; 0.043 mM for N-benzoyl-3-pyridyl-L-Ala-L-Arg-4-methylcoumaryl-7-amide; 0.0532 mM for o-aminobenzoyl-AKKRSQ-N-(2,4-dinitrophenyl)-ethylenediamine; 0.058 mM for o-aminobenzoyl-ARKRSQ-N-(2,4-dinitrophenyl)-ethylenediamine; 0.0588 mM for o-aminobenzoyl-AGKKSAQ-N-(2,4-dinitrophenyl)-ethylenediamine; 0.0673 mM for o-aminobenzoyl-ARKKSQ-N-(2,4-dinitrophenyl)-ethylenediamine; 0.0692 mM for o-aminobenzoyl-AKKKSQ-N-(2,4-dinitrophenyl)-ethylenediamine; 0.216 mM for N-benzoyl-3-(4-piperidinyl)-L-Ala-L-Arg-4-methylcoumaryl-7-amide; 0.247 mM for N-benzyloxycarbonyl-Arg-Arg-4-methylcoumaryl-7-amide; 0.247 mM for Bz-Arg-Arg-4-methylcoumaryl-7-amide; 0.298 mM for N-benzoyl-3-(trans-aminomethylcyclohexyl)-L-Ala-L-Arg-4-methylcoumaryl-7-amide; 0.354 mM for N-benzoyl-4-(aminomethyl-N-isopropyl)-L-Phe-L-Arg-4-methylcoumaryl-7-amide; 0.49 mM for N-benzoyl-4-(guanidino)-L-Phe-L-Arg-4-methylcoumaryl-7-amide
kcat: 0.002 s-1 for N-benzoyl-3-pyridyl-L-Ala-L-Arg-4-methylcoumaryl-7-amide; 0.013 s-1 for N-benzoyl-4-(aminomethyl)-L-Phe-L-Arg-4-methylcoumaryl-7-amide; 0.013 s-1 for N-benzoyl-3-(4-aminocyclohexyl)-L-Ala-L-Arg-4-methylcoumaryl-7-amide; 0.014 s-1 for N-benzoyl-3-(4-piperidinyl)-L-Ala-L-Arg-4-methylcoumaryl-7-amide; 0.02 s-1 for o-aminobenzoyl-AGKKSAQ-N-(2,4-dinitrophenyl)-ethylenediamine; 0.02 s-1 for o-aminobenzoyl-FAAGRKSLTLNLQ-N-(2,4-dinitrophenyl)-ethylenediamine (NS3 protease from strain NGC); 0.022 s-1 for N-benzoyl-4-(aminomethyl-N-isopropyl)-L-Phe-L-Arg-4-methylcoumaryl-7-amide; 0.03 s-1 for o-aminobenzoyl-EVKKQRAGVLWDQ-N-(2,4-dinitrophenyl)-ethylenediamine (NS3 protease from strain NGC); 0.035 s-1 for N-benzoyl-4-(guanidino)-L-Phe-L-Arg-4-methylcoumaryl-7-amide; 0.04 s-1 for o-aminobenzoyl-AKKKSQ-N-(2,4-dinitrophenyl)-ethylenediamine; 0.04 s-1 for o-aminobenzoyl-AKRKSQ-N-(2,4-dinitrophenyl)-ethylenediamine; 0.04 s-1 for o-aminobenzoyl-SAAQRKGRIGRNQ-N-(2,4-dinitrophenyl)-ethylenediamine; 0.04 s-1 for o-aminobenzoyl-TTSTRRGTGNIGQ-N-(2,4-dinitrophenyl)-ethylenediamine (NS3 protease from strain NGC); 0.04 s-1 for o-aminobenzoyl-LNRRRRTAGMIIQ-N-(2,4-dinitrophenyl)-ethylenediamine (NS3 protease from strain NGC); 0.04 s-1 for o-aminobenzoyl-HRREKRSVALQ-N-(2,4-dinitrophenyl)-ethylenediamine (NS3 protease from strain NGC); 0.05 s-1 for o-aminobenzoyl-ARKKSQ-N-(2,4-dinitrophenyl)-ethylenediamine; 0.07 s-1 for o-aminobenzoyl-ARKRSQ-N-(2,4-dinitrophenyl)-ethylenediamine; 0.07 s-1 for o-aminobenzoyl-AKKRSQ-N-(2,4-dinitrophenyl)-ethylenediamine; 0.09 s-1 for o-aminobenzoyl-ARRKSQ-N-(2,4-dinitrophenyl)-ethylenediamine; 0.09 s-1 for o-aminobenzoyl-SAAGRRGRIGRNQ-N-(2,4-dinitrophenyl)-ethylenediamine; 0.109 s-1 for Bz-Arg-Arg-4-methylcoumaryl-7-amide; 0.11 s-1 for N-benzyloxycarbonyl-Arg-Arg-4-methylcoumaryl-7-amide; 0.11 s-1 for o-aminobenzoyl-SAAQRRGLIGRNQ-N-(2,4-dinitrophenyl)-ethylenediamine; 0.11 s-1 for o-aminobenzoyl-SAAQRRGRIGNNQ-N-(2,4-dinitrophenyl)-ethylenediamine; 0.13 s-1 for o-aminobenzoyl-AGRKSAQ-N-(2,4-dinitrophenyl)-ethylenediamine; 0.14 s-1 for o-aminobenzoyl-FAAQRRGRIGRNQ-N-(2,4-dinitrophenyl)-ethylenediamine; 0.14 s-1 for o-aminobenzoyl-SAAQRRSRIGRNQ-N-(2,4-dinitrophenyl)-ethylenediamine; 0.16 s-1 for o-aminobenzoyl-SAAQRRGRIGRLQ-N-(2,4-dinitrophenyl)-ethylenediamine; 0.17 s-1 for o-aminobenzoyl-RTSKKRSWPLNEQ-N-(2,4-dinitrophenyl)-ethylenediamine (NS3 protease from strain NGC); 0.172 s-1 for N-benzoyl-3-(trans-aminomethylcyclohexyl)-L-Ala-L-Arg-4-methylcoumaryl-7-amide; 0.18 s-1 for o-aminobenzoyl-SAAQRRGRILRNQ-N-(2,4-dinitrophenyl)-ethylenediamine; 0.2 s-1 for o-aminobenzoyl-AGKRSAQ-N-(2,4-dinitrophenyl)-ethylenediamine; 0.21 s-1 for o-aminobenzoyl-AGRRSAQ-N-(2,4-dinitrophenyl)-ethylenediamine; 0.29 s-1 for o-aminobenzoyl-SAAQRRGRIGRNQ-N-(2,4-dinitrophenyl)-ethylenediamine; 0.29 s-1 for o-aminobenzoyl-SAAQRRGRIGRNQ-N-(2,4-dinitrophenyl)-ethylenediamine (NS3 protease from strain NGC); 0.34 s-1 for o-aminobenzoyl-SAAQRRGRTGRNQ-N-(2,4-dinitrophenyl)-ethylenediamine; 0.38 s-1 for o-aminobenzoyl-ARRRSQ-N-(2,4-dinitrophenyl)-ethylenediamine; 1 s-1 for o-aminobenzoyl-AKRRSQ-N-(2,4-dinitrophenyl)-ethylenediamine
Cloning: CF40glyNS3pro chimeric protease tagged with six consecutive histidines expressed in Escherichia coli strain SG13009
Purification: on Ni2+ column
Names used: NS2B-NS3 protease; NS3 protease